Reaction: dopamine (MNXM205) [side 1] = dopamine (MNXM205) [side 2]
Mass and charge balanced. Transport between compartments.
Compounds:
- dopamine (MNXM205; chebi:59905), C8H12NO2, charge 1, SMILES [NH3+]CCC1=CC=C(O)C(O)=C1

The same reaction in each source database:
- BiGG: Dopamine [model boundary] = Dopamine [cytosol]
- BiGG: Dopamine [periplasm] = Dopamine [extracellular]
- BiGG: Dopamine [cytosol] = Dopamine [periplasm]
- BiGG: Dopamine [cytosol] = Dopamine [extracellular]
- BiGG: Dopamine [model boundary] = Dopamine [extracellular]
- Rhea: dopamine(out) = dopamine(in)
- SABIO-RK: Dopamine [inside] <=> Dopamine [outside]
- ModelSEED: Dopamine [inside] = Dopamine [outside]
- VMH: Dopamine [extracellular] => Dopamine [periplasm]
- VMH: Dopamine [extracellular] => Dopamine [cytosol]
- VMH: Dopamine [cytosol] => Dopamine [Golgi]

Names: DM dopa; Dopamine transport via diffusion (extracellular to periplasm); DOPA transport periplasm; Dopamine uniport; Dopamine exchange; dopamine transport via diffusion (extracellular to periplasm); DOPAtex; dopamine transport via diffusion; TR_met793_c_x

Source identifiers: BiGG DM_dopa_c, BiGG DOPAtex, BiGG DOPAtpp, BiGG DOPAtu, BiGG EX_dopa_e, Rhea 73863, SABIO-RK 7032, ModelSEED rxn08363, ModelSEED rxn32014, VMH DOPAtex, VMH DOPAtu, VMH HMR_7761
MetaNetX MNXR97758
